Reaction: Selenohomocystine (MNXM1106719) = 2 L-selenohomocysteine (MNXM733066)
Not balanced or not checked.
Compounds:
- Selenohomocystine (MNXM1106719; keggC:C05707), C8H16N2O4Se2, charge 0, SMILES N[C@@H](CC[Se][Se]CC[C@H](N)C(=O)O)C(=O)O
- L-selenohomocysteine (MNXM733066; chebi:84850), C4H9NO2Se, charge 0, SMILES [NH3+][C@@H](CC[SeH])C(=O)[O-]

The same reaction in each source database:
- KEGG: 2 Selenohomocysteine <=> Selenohomocystine
- ModelSEED: 2 Selenohomocysteine = 2 H+ + Selenohomocystine

Names: R04943

Source identifiers: KEGG R04943, ModelSEED rxn03381
MetaNetX MNXR109238
